Causal activity model. Organism: Danio rerio.

1. activity of sox19b [mutant phenotype: PMID 31842983]
   part of: neural tube development [PMID 31842983]

2. activity of sox19b [mutant phenotype: PMID 31842983]
   part of: neural crest cell differentiation [PMID 31842983]

Gene products: sox19b

Model: enabled by sox19b Drer